EC 1.14.99.56: lytic cellulose monooxygenase (C4-dehydrogenating)

Class: Oxidoreductases (EC 1.-.-.-) > Acting on paired donors, with incorporation or reduction of molecular oxygen. The oxygen incorporated need not be derived from O2 (EC 1.14.-.-) > Miscellaneous (EC 1.14.99.-)
Reaction catalysed:
- [(1->4)-beta-D-glucosyl]n+m + reduced acceptor + O2 = 4-dehydro-beta-D-glucosyl-[(1->4)-beta-D-glucosyl]n-1 + [(1->4)-beta-D-glucosyl]m + acceptor + H2O
Comments:
- This enzyme, found in fungi and bacteria, cleaves cellulose in an oxidative manner.
- The cellulose fragments that are formed contain a 4-dehydro-D-glucose residue at the non-reducing end.
- Some enzymes also oxidize cellulose at the C-1 position of the reducing end forming a D-glucono-1,5-lactone residue (cf. EC 1.14.99.54).
Cofactors recorded on its proteins: Cu(2+) (99)
Pathways recorded on its proteins:
- Glycan metabolism; cellulose degradation (1)

Swiss-Prot proteins (99 in 40 organisms):
- Achaetomiella virescens (Soil fungus) (Collariella virescens): AA9A (A0A223GEC9)
- Agaricus bisporus (White button mushroom): CEL1 (Q00023)
- Armillaria gallica (Bulbous honey fungus) (Armillaria bulbosa): AA9A (A0A2H3EDS0)
- Arthrobotrys flagrans (Nematode-trapping fungus) (Trichothecium flagrans): trsA (A0A437A807)
- Aspergillus clavatus (strain ATCC 1007 / CBS 513.65 / DSM 816 / NCTC 3887 / NRRL 1 / QM 1276 / 107): eglD (A1C4H2)
- Aspergillus fischeri (strain ATCC 1020 / DSM 3700 / CBS 544.65 / FGSC A1164 / JCM 1740 / NRRL 181 / WB 181) (Neosartorya fischeri): eglD (A1DBS6)
- Aspergillus flavus (strain ATCC 200026 / FGSC A1120 / IAM 13836 / NRRL 3357 / JCM 12722 / SRRC 167): eglD (B8MXJ7)
- Aspergillus fumigatus (strain ATCC MYA-4609 / CBS 101355 / FGSC A1100 / Af293) (Neosartorya fumigata): AA9A (Q4X066), AA9_B (Q4WP32), AA9C (Q4WBU0)
- Aspergillus fumigatus (strain CBS 144.89 / FGSC A1163 / CEA10) (Neosartorya fumigata): eglD (B0Y9G4)
- Aspergillus kawachii (strain NBRC 4308) (White koji mold) (Aspergillus awamori var. kawachi): eglD (Q96WQ9)
- Aspergillus nidulans (strain FGSC A4 / ATCC 38163 / CBS 112.46 / NRRL 194 / M139) (Emericella nidulans): LPMO9A (Q5BAP2), LPMO9B (Q5BCX8), LPMO9E (Q5AQA6), LPMO9F (Q5B6H0), LPMO9G (C8V530), LPMO9H (Q5BEI9), LPMO9I (C8V4I9)
- Aspergillus niger (strain ATCC MYA-4892 / CBS 513.88 / FGSC A1513): eglD (A2R5N0)
- Aspergillus oryzae (strain ATCC 42149 / RIB 40) (Yellow koji mold): AA9A (Q2US83)
- Aspergillus tamarii: BDV40DRAFT_254541 (A0A5N6V703), BDV40DRAFT_140265 (A0A5N6UX39), BDV40DRAFT_258171 (A0A5N6V3W5), BDV40DRAFT_312543 (A0A5N6UUF2), BDV40DRAFT_218852 (A0A5N6UNY1), BDV40DRAFT_312044 (A0A5N6UWA3), BDV40DRAFT_288991 (A0A5N6UV50)
- Aspergillus terreus (strain NIH 2624 / FGSC A1156): eglD (Q0CEU4)
- Botrytis cinerea (strain B05.10) (Noble rot fungus) (Botryotinia fuckeliana): AA9A (A0A384K4U6), AA9B (A0A384JJE6), AA9C (A0A384JJB6), AA9D (A0A384JLD1), AA9E (A0A384JDH0), AA9F (A0A384JXL6), AA9G (A0A384JTK5), AA9H (A0A384JZ02), AA9I (A0A384J8V9)
- Cryptococcus neoformans (strain H99 / ATCC 208821 / CBS 10515 / FGSC 9487) (Cryptococcus neoformans var. grubii serotype A): CEL1 (J9VH79)
- Cytospora chrysosperma (Cytospora canker fungus) (Sphaeria chrysosperma): Sp84 (A0A423VM26)
- Drechslerella dactyloides (Nematode-trapping fungus) (Arthrobotrys dactyloides): Dda_0739 (A0AAD6J5F2), Dda_8810 (A0AAD6NFM2)
- Geotrichum candidum (Oospora lactis) (Dipodascus geotrichum): LPMO9A (A0A0J9XKT0), LPMO9B (A0A0J9XL55), LPMO9C (A0A0J9XK58), LPMO9D (A0A0J9XBC9)
- Gibberella zeae (strain ATCC MYA-4620 / CBS 123657 / FGSC 9075 / NRRL 31084 / PH-1) (Wheat head blight fungus) (Fusarium graminearum): LPMO9A (I1REU9)
- Gloeophyllum trabeum (Brown rot fungus) (Agaricus trabeus): LPMO9A (A0A1C9ZP88), LPMO9C (A0A1C9ZMC3)
- Gloeophyllum trabeum (strain ATCC 11539 / FP-39264 / Madison 617) (Brown rot fungus): LPMO9A (S7Q0E7), LPMO9B (S7RK00), LPMO9C (S7QKE2), LPMO9D (S7QP81)
- Heterobasidion irregulare (strain TC 32-1): LPMO9B (W4KMP1)
- Malbranchea cinnamomea (Thermophilic fungus) (Malbranchea sulfurea): LPMO9A (A0A5J6BJT3), LPMO9B (A0A5J6BJT1), LPMO9C (A0A4P8PKE4), LPMO9D (A0A5J6BJN5), LPMO9E (A0A5J6BJT0), LPMO9F (A0A5J6BJN2), LPMO9G (A0A5J6BJP2), LPMO9H (A0A5J6BJQ5)
- Neurospora crassa (strain ATCC 24698 / 74-OR23-1A / CBS 708.71 / DSM 1257 / FGSC 987): gh61-1 (Q7S439), gh61-3 (Q7SHI8), gh61-5 (Q7RWN7), gh61-10 (Q7SHD9), gh61-4 (Q1K8B6)
- Panus similis (Lentinoid fungus) (Lentinus similis): LPMO9A (A0A0S2GKZ1)
- Penicillium parvum (Eupenicillium parvum): LPMO9A (A0A6C0M6J9)
- Phanerochaete carnosa (strain HHB-10118-sp) (White-rot fungus) (Peniophora carnosa): AA9A (K5VN09)
- Phanerodontia chrysosporium (White-rot fungus) (Sporotrichum pruinosum): LPMO9D (H1AE14)
- Podospora anserina (strain S / ATCC MYA-4624 / DSM 980 / FGSC 10383) (Pleurage anserina): LPMO9A (B2B629), LPMO9B (B2AVF1), LPMO9C (B2AUV0), LPMO9D (B2ARG6), LPMO9E (B2ATL7), LPMO9F (B2B403), LPMO9G (B2B5J7), LPMO9H (B2ADG1)
- Schizophyllum commune (strain H4-8 / FGSC 9210) (Split gill fungus): LPMO9A (D8Q364)
- Talaromyces pinophilus (Penicillium pinophilum): AA9A (A0A478ECY3)
- Talaromyces verruculosus (Penicillium verruculosum): lpmo1 (A0A482A9N4)
- Thermoascus aurantiacus: LPMO9A (G3XAP7)
- Thermothelomyces thermophilus (Myceliophthora thermophila): LPMO9A (A0A0H4K9X4), LPMO9C (A0A1C9CXI0), LPMO9D (A0A218MJF1)
- Thermothelomyces thermophilus (strain ATCC 42464 / BCRC 31852 / DSM 1799) (Sporotrichum thermophile): LPMO9A (G2QNT0), LPMO9C (G2QA92), LPMO9D (G2QAB5), LPMO9H (G2Q9T3)
- Thermothielavioides terrestris (strain ATCC 38088 / NRRL 8126) (Thielavia terrestris): LPMO9A (G2R6N0), LPMO9B (G2RB73), LPMO9E (G2RGE5), LPMO9G (G2QZK6), LPMO9T (G2RGE6), LPMO9U (G2RB72)
- Trichoderma reesei (Filamentous fungus) (Hypocrea jecorina): cel61a (O14405)
- Trichoderma reesei (strain QM6a) (Filamentous fungus) (Hypocrea jecorina): LPMO9A (G0R6T8), cel61b (Q7Z9M7)
